Organism: Escherichia coli K-12 MG1655
EC: 2.1.1.186
Location: Cytoplasm (Potential)
General function: Involved in nucleic acid binding
Specific function: Catalyzes the 2'-O-methylation at nucleotide C2498 in 23S rRNA. Modifies C2498 in naked 23S rRNA, but not in assembled 50S subunits or ribosomes

Metabolites:
S-Adenosylhomocysteine

Gene Ontology:
Function: binding; catalytic activity; methyltransferase activity; nucleic acid binding; transferase activity; transferase activity, transferring one-carbon groups
Process: cellular metabolic process; metabolic process; methylation; one-carbon metabolic process

References:
PMID 9278503, PMID 11293658, PMID 7704273, PMID 12527203, PMID 16738553, PMID 19400805

Protein: Ribosomal RNA large subunit methyltransferase M (rlmM, b2806, UniProt P0ADR6); also called 23S rRNA 2'-O-ribose methyltransferase rlmM